Pathway figure: Cadherin-17 induces tumorigenesis and lymphatic metastasis in gastric cancer through activation of NFKB signaling pathway
Paper: Cadherin-17 induces tumorigenesis and lymphatic metastasis in gastric cancer through activation of NFκB signaling pathway. Jin Wang, et al. Cancer Biol Ther. 2013 Mar 1;14(3):262-270. PMC3595309, F5
Possible Homo sapiens genes, matched automatically to the figure's text: CDH17, IK, VEGFC

Caption: Figure 5. Schematic exhibition of the proposed signaling pathway modulated by CDH17 in gastric cancer cells. Coupling CDH17 activates the IKK complex, which subsequently phosphorylates the IκB-α. Then the phosphorylated IκB-α undergoes proteasome-dependent decomposition, which releases the heterodimers of p65/p50 into cytoplasm and transferred into the nucleus. Finally, the p65 binds to its responsive gene and promotes the transcription of downstream proteins including VEGF-C and MMP-9. On the other hand, RNAi mediated inhibition of CDH17 attenuates the activation of NFκB in gastric cancer cells, leading to a concomitant reduction in downstream proteins.
